Pathway: protein glycosylation
Organism: Pan troglodytes (Chimpanzee)

Class: Protein modification

Member: Beta-1,3-galactosyltransferase 1, gene B3GALT1, UniProt Q7JK26, EC 2.4.1.86
  an N-acetyl-beta-D-glucosaminyl derivative + UDP-alpha-D-galactose => a beta-D-galactosyl-(1->3)-N-acetyl-beta-D-glucosaminyl derivative + UDP + H(+) [RHEA:53432]
  a beta-D-GlcNAc-(1->3)-beta-D-Gal-(1->4)-beta-D-Glc-(1<->1)-Cer(d18:1(4E)) + UDP-alpha-D-galactose => a beta-D-Gal-(1->3)-beta-D-GlcNAc-(1->3)-beta-D-Gal-(1->4)-beta-D-Glc-(1<->1')-Cer(d18:1(4E)) + UDP + H(+) [RHEA:16045]
  Cofactors: Mn(2+)
  Location: Golgi apparatus membrane; Single-pass type II membrane protein
Member: Beta-1,3-galactosyltransferase 5, gene B3GALT5, UniProt Q9N295, EC 2.4.1.-
  a globoside Gb4Cer (d18:1(4E)) + UDP-alpha-D-galactose => a globoside GalGb4Cer (d18:1(4E)) + UDP + H(+) [RHEA:41996]
  Location: Golgi apparatus membrane; Single-pass type II membrane protein
  Function: Catalyzes the transfer of Gal to GlcNAc-based acceptors with a preference for the core3 O-linked glycan GlcNAc(beta1,3)GalNAc structure. Can use glycolipid LC3Cer as an efficient acceptor (By similarity).
Member: Galactosylgalactosylxylosylprotein 3-beta-glucuronosyltransferase 1, gene B3GAT1, UniProt Q5CB04, EC 2.4.1.135
  3-O-(beta-D-galactosyl-(1->3)-beta-D-galactosyl-(1->4)-beta-D-xylosyl)-L-seryl-[protein] + UDP-alpha-D-glucuronate = 3-O-(beta-D-GlcA-(1->3)-beta-D-Gal-(1->3)-beta-D-Gal-(1->4)-beta-D-Xyl)-L-seryl-[protein] + UDP + H(+) [RHEA:24168]
  Cofactors: Mn(2+)
  Location: Golgi apparatus membrane; Single-pass type II membrane protein. Secreted
Member: Galactoside alpha-(1,2)-fucosyltransferase 1, gene FUT1, UniProt Q9TUD6, EC 2.4.1.69, 2.4.1.344
  a beta-D-galactosyl-(1->4)-N-acetyl-beta-D-glucosaminyl derivative + GDP-beta-L-fucose = an alpha-L-Fuc-(1->2)-beta-D-Gal-(1->4)-beta-D-GlcNAc derivative + GDP + H(+) [RHEA:50668]
  a ganglioside GA1 + GDP-beta-L-fucose => a ganglioside Fuc-GA1 + GDP + H(+) [RHEA:48320]
  a beta-D-Gal-(1->3)-beta-D-GlcNAc-(1->3)-beta-D-Gal-(1->4)-beta-D-Glc-(1<->1')-Cer(d18:1(4E)) + GDP-beta-L-fucose => alpha-L-fucosyl-(1->2)- beta-D-galactosyl-(1->3)-N-acetyl-beta-D-glucosaminyl-(1->3)-beta-D-galactosyl-(1->4)-beta-D-glucosyl-(1<->1')-N-acylsphing-4-enine + GDP + H(+) [RHEA:32175]
  a neolactoside nLc4Cer(d18:1(4E)) + GDP-beta-L-fucose => a neolactoside IV(2)-alpha-Fuc-nLc4Cer(d18:1(4E)) + GDP + H(+) [RHEA:48304]
  a ganglioside GM1 + GDP-beta-L-fucose => a ganglioside Fuc-GM1 + GDP + H(+) [RHEA:48292]
  beta-D-galactosyl-(1->3)-N-acetyl-D-galactosamine + GDP-beta-L-fucose => alpha-L-fucosyl-(1->2)-beta-D-galactosyl-(1->3)-N-acetyl-D-galactosamine + GDP + H(+) [RHEA:62964]
  Location: Golgi apparatus, Golgi stack membrane; Single-pass type II membrane protein
  Evidence for the pathway: by similarity
Member: Galactoside alpha-(1,2)-fucosyltransferase 2, gene FUT2, UniProt O77485, EC 2.4.1.69, 2.4.1.344
  a beta-D-galactosyl-(1->3)-N-acetyl-beta-D-glucosaminyl derivative + GDP-beta-L-fucose => an alpha-L-Fuc-(1->2)-beta-D-Gal-(1->3)-beta-D-GlcNAc derivative + GDP + H(+) [RHEA:50664]
  a beta-D-galactosyl-(1->4)-N-acetyl-beta-D-glucosaminyl derivative + GDP-beta-L-fucose => an alpha-L-Fuc-(1->2)-beta-D-Gal-(1->4)-beta-D-GlcNAc derivative + GDP + H(+) [RHEA:50668]
  a neolactoside nLc4Cer + GDP-beta-L-fucose => a neolactoside IV(2)-alpha-Fuc-nLc4Cer + GDP + H(+) [RHEA:48800]
  a neolactoside nLc4Cer(d18:1(4E)) + GDP-beta-L-fucose => a neolactoside IV(2)-alpha-Fuc-nLc4Cer(d18:1(4E)) + GDP + H(+) [RHEA:48304]
  a ganglioside GM1 + GDP-beta-L-fucose => a ganglioside Fuc-GM1 + GDP + H(+) [RHEA:48292]
  a ganglioside GA1 + GDP-beta-L-fucose => a ganglioside Fuc-GA1 + GDP + H(+) [RHEA:48320]
  Lc4Cer + GDP-beta-L-fucose => alpha-L-fucosyl-(1->2)-beta-D-galactosyl-(1->3)-N-acetyl-beta-D-glucosaminyl-(1->3)-beta-D-galactosyl-(1->4)-beta-D-glucosyl-(1<->1')-ceramide + GDP + H(+) [RHEA:48792]
  a beta-D-Gal-(1->3)-beta-D-GlcNAc-(1->3)-beta-D-Gal-(1->4)-beta-D-Glc-(1<->1')-Cer(d18:1(4E)) + GDP-beta-L-fucose => alpha-L-fucosyl-(1->2)- beta-D-galactosyl-(1->3)-N-acetyl-beta-D-glucosaminyl-(1->3)-beta-D-galactosyl-(1->4)-beta-D-glucosyl-(1<->1')-N-acylsphing-4-enine + GDP + H(+) [RHEA:32175]
  a ganglioside GD1b + GDP-beta-L-fucose => a ganglioside Fuc-GD1b + GDP + H(+) [RHEA:48324]
  a ganglioside GM1 (d18:1(4E)) + GDP-beta-L-fucose => a ganglioside Fuc-GM1 (d18:1(4E)) + GDP + H(+) [RHEA:42040]
  a globoside GalGb4Cer (d18:1(4E)) + GDP-beta-L-fucose => a globoside Globo-H (d18:1(4E)) + GDP + H(+) [RHEA:42044]
  a lactoside III(4)-a-Fuc-Lc4Cer + GDP-beta-L-fucose => a lactoside IV(2),III(4)-a-[Fuc]2-Lc4Cer + GDP + H(+) [RHEA:62616]
  beta-D-galactosyl-(1->3)-N-acetyl-D-galactosamine + GDP-beta-L-fucose => alpha-L-fucosyl-(1->2)-beta-D-galactosyl-(1->3)-N-acetyl-D-galactosamine + GDP + H(+) [RHEA:62964]
  Location: Golgi apparatus, Golgi stack membrane; Single-pass type II membrane protein
  Function: Catalyzes the transfer of L-fucose, from a guanosine diphosphate-beta-L-fucose, to the terminal galactose on both O- and N-linked glycans chains of cell surface glycoproteins and glycolipids and the resulting epitope regulates several processes such as cell-cell interaction including host-microbe interaction, cell surface expression and cell proliferation. Preferentially fucosylates gangliosides GA1 and GM1 in the antrum, cecum and colon and in the female reproductive organs. Fucosylated host glycoproteins or glycolipids mediate interaction with intestinal microbiota influencing its composition. Creates a soluble precursor oligosaccharide FuC-alpha ((1,2)Galbeta-) called the H antigen which is an essential substrate for the final step in the soluble ABO blood group antigen synthesis pathway.
  Evidence for the pathway: by similarity
Member: 3-galactosyl-N-acetylglucosaminide 4-alpha-L-fucosyltransferase FUT3, gene FUT3, UniProt O19058, EC 2.4.1.65, 2.4.1.152, 2.4.1.-
  a beta-D-galactosyl-(1->3)-N-acetyl-beta-D-glucosaminyl derivative + GDP-beta-L-fucose => a beta-D-galactosyl-(1->3)-[alpha-L-fucosyl-(1->4)]-N-acetyl-beta-D-glucosaminyl derivative + GDP + H(+) [RHEA:23628]
  an N-acetyl-alpha-neuraminyl-(2->3)-beta-D-galactosyl-(1->4)-N-acetyl-beta-D-glucosaminyl derivative + GDP-beta-L-fucose => an alpha-Neu5Ac-(2->3)-beta-D-Gal-(1->4)-[alpha-L-Fuc-(1->3)]-beta-D-GlcNAc derivative + GDP + H(+) [RHEA:56076]
  a beta-D-galactosyl-(1->4)-N-acetyl-beta-D-glucosaminyl derivative + GDP-beta-L-fucose => a beta-D-galactosyl-(1->4)-[alpha-L-fucosyl-(1->3)]-N-acetyl-beta-D-glucosaminyl derivative + GDP + H(+) [RHEA:14257]
  an alpha-Neu5Ac-(2->3)-beta-D-Gal-(1->4)-beta-D-GlcNAc-(1->3)-beta-D-Gal-(1->4)-[alpha-L-Fuc-(1->3)]-beta-D-GlcNAc derivative + GDP-beta-L-fucose => an alpha-Neu5Ac-(2->3)-beta-D-Gal-(1->4)-[alpha-L-Fuc-(1->3)]-beta-D-GlcNAc-(1->3)-beta-D-Gal-(1->4)-[alpha-L-Fuc-(1->3)]-beta-D-GlcNAc derivative + GDP + H(+) [RHEA:52864]
  Lc4Cer + GDP-beta-L-fucose => a lactoside III(4)-a-Fuc-Lc4Cer + GDP + H(+) [RHEA:48824]
  a beta-D-Gal-(1->3)-beta-D-GlcNAc-(1->3)-beta-D-Gal-(1->4)-beta-D-Glc-(1<->1')-Cer(d18:1(4E)) + GDP-beta-L-fucose => a III(4)-a-Fuc-Lc4Cer(d18:1(4E)) + GDP + H(+) [RHEA:48328]
  N-acetyl-alpha-neuraminosyl-(2->3)-beta-D-galactosyl-(1->3)-[N-acetyl-alpha-neuraminosyl-(2->6)]-N-acetyl-beta-D-glucosaminyl-(1->3)-beta-D-galactosyl-(1->4)-beta-D-glucosyl-(1<->1')-N-acyl-sphing-4-enine + GDP-beta-L-fucose => N-acetyl-alpha-neuraminosyl-(2->3)-beta-D-galactosyl-(1->3)-alpha-L-fucosyl-(1->4)-[N-acetyl-alpha-neuraminosyl-(2->6)-N-acetyl-beta-D-glucosaminyl-(1->3)]-beta-D-galactosyl-(1->4)-beta-D-glucosyl-(1<->1')-N-acyl-sphing-4-enine + GDP + H(+) [RHEA:47892]
  N-acetyl-alpha-neuraminosyl-(2->3)-beta-D-galactosyl-(1->3)-N-acetyl-beta-D-glucosaminyl-(1->3)-beta-D-galactosyl-(1->4)-beta-D-glucosyl-(1<->1')-N-acyl-sphing-4-enine + GDP-beta-L-fucose => N-acetyl-alpha-neuraminosyl-(2->3)-beta-D-galactosyl-(1->3)-alpha-L-fucosyl-(1->4)-[N-acetyl-beta-D-glucosaminyl-(1->3)]-beta-D-galactosyl-(1->4)-beta-D-glucosyl-(1<->1')-N-acyl-sphing-4-enine + GDP + H(+) [RHEA:47888]
  beta-D-galactosyl-(1->3)-N-acetyl-D-glucosamine + GDP-beta-L-fucose => beta-D-galactosyl-(1->3)-[alpha-L-fucosyl-(1->4)]-N-acetyl-D-glucosamine + GDP + H(+) [RHEA:62844]
  alpha-L-Fuc-(1->2)-beta-D-Gal-(1->3)-D-GlcNAc + GDP-beta-L-fucose => alpha-L-Fuc-(1->2)-beta-D-Gal-(1->3)-[alpha-L-Fuc-(1->4)]-D-GlcNAc + GDP + H(+) [RHEA:62896]
  alpha-L-Fuc-(1->2)-beta-D-Gal-(1->4)-D-GlcNAc + GDP-beta-L-fucose => alpha-L-Fuc-(1->2)-beta-D-Gal-(1->4)-[alpha-L-Fuc-(1->3)]-D-GlcNAc + GDP + H(+) [RHEA:62900]
  beta-D-galactosyl-(1->4)-N-acetyl-D-glucosamine + GDP-beta-L-fucose => beta-D-galactosyl-(1->4)-[alpha-L-fucosyl-(1->3)]-N-acetyl-D-glucosamine + GDP + H(+) [RHEA:62824]
  lactose + GDP-beta-L-fucose => beta-D-galactosyl-(1->4)-[alpha-L-fucosyl-(1->3)]-D-glucose + GDP + H(+) [RHEA:62888]
  an alpha-Neu5Ac-(2->3)-beta-D-Gal-(1->3)-D-GlcNAc derivative + GDP-beta-L-fucose => an alpha-Neu5Ac-(2->3)-beta-D-Gal-(1->3)-[alpha-L-Fuc-(1->4)]-beta-D-GlcNAc derivative + GDP + H(+) [RHEA:62904]
  Location: Golgi apparatus, Golgi stack membrane; Single-pass type II membrane protein
  Function: Catalyzes the transfer of L-fucose, from a guanosine diphosphate-beta-L-fucose, to both the subterminal N-acetyl glucosamine (GlcNAc) of type 1 chain (beta-D-Gal-(1->3)-beta-D-GlcNAc) glycolipids and oligosaccharides via an alpha(1,4) linkage, and the subterminal glucose (Glc) or GlcNAc of type 2 chain (beta-D-Gal-(1->4)-beta-D-GlcNAc) oligosaccharides via an alpha(1,3) linkage, independently of the presence of terminal alpha-L-fucosyl-(1,2) moieties on the terminal galactose of these acceptors and participates in the blood groups Lewis determination and expression of Lewis a (Le(a)), lewis b (Le(b)), Lewis x/SSEA-1 (Le(x)) and lewis y (Le(y)) antigens. Also catalyzes the transfer of L-fucose to subterminal GlcNAc of sialyl- and disialyl-lactotetraosylceramide to produce sialyl Lewis a (sLe(a)) and disialyl Lewis a via an alpha(1,4) linkage and therefore may regulate cell surface sialyl Lewis a expression and consequently regulates adhesive properties to E-selectin, cell proliferation and migration. Catalyzes the transfer of an L-fucose to 3'-sialyl-N-acetyllactosamine by an alpha(1,3) linkage, which allows the formation of sialyl-Lewis x structure and therefore may regulate the sialyl-Lewis x surface antigen expression and consequently adhesive properties to E-selectin. Prefers type 1 chain over type 2 acceptors. Type 1 tetrasaccharide is a better acceptor than type 1 disaccharide suggesting that a beta anomeric configuration of GlcNAc in the substrate is preferred. Lewis-positive (Le(+)) individuals have an active enzyme while Lewis-negative (Le(-)) individuals have an inactive enzyme.
  Evidence for the pathway: by similarity
Member: Alpha-(1,3)-fucosyltransferase 4, gene FUT4, UniProt Q659K9, EC 2.4.1.152
  a beta-D-galactosyl-(1->4)-N-acetyl-beta-D-glucosaminyl derivative + GDP-beta-L-fucose => a beta-D-galactosyl-(1->4)-[alpha-L-fucosyl-(1->3)]-N-acetyl-beta-D-glucosaminyl derivative + GDP + H(+) [RHEA:14257]
  an N-acetyl-alpha-neuraminyl-(2->3)-beta-D-galactosyl-(1->4)-N-acetyl-beta-D-glucosaminyl derivative + GDP-beta-L-fucose => an alpha-Neu5Ac-(2->3)-beta-D-Gal-(1->4)-[alpha-L-Fuc-(1->3)]-beta-D-GlcNAc derivative + GDP + H(+) [RHEA:56076]
  an alpha-Neu5Ac-(2->3)-beta-D-Gal-(1->4)-beta-D-GlcNAc-(1->3)-beta-D-Gal-(1->4)-beta-D-GlcNAc derivative + GDP-beta-L-fucose => an alpha-Neu5Ac-(2->3)-beta-D-Gal-(1->4)-beta-D-GlcNAc-(1->3)-beta-D-Gal-(1->4)-[alpha-L-Fuc-(1->3)]-beta-D-GlcNAc derivative + GDP + H(+) [RHEA:68044]
  an alpha-Neu5Ac-(2->3)-beta-D-Gal-(1->4)-beta-D-GlcNAc6S derivative + GDP-beta-L-fucose => an alpha-Neu5Ac-(2->3)-beta-D-Gal-(1->4)-[alpha-L-Fuc-(1->3)]-beta-D-GlcNAc6S derivative + GDP + H(+) [RHEA:62004]
  Location: Golgi apparatus, Golgi stack membrane; Single-pass type II membrane protein
  Evidence for the pathway: by similarity
Member: 4-galactosyl-N-acetylglucosaminide 3-alpha-L-fucosyltransferase FUT5, gene FUT5, UniProt P56433, EC 2.4.1.152, 2.4.1.65
  a beta-D-galactosyl-(1->3)-N-acetyl-beta-D-glucosaminyl derivative + GDP-beta-L-fucose => a beta-D-galactosyl-(1->3)-[alpha-L-fucosyl-(1->4)]-N-acetyl-beta-D-glucosaminyl derivative + GDP + H(+) [RHEA:23628]
  an N-acetyl-alpha-neuraminyl-(2->3)-beta-D-galactosyl-(1->4)-N-acetyl-beta-D-glucosaminyl derivative + GDP-beta-L-fucose => an alpha-Neu5Ac-(2->3)-beta-D-Gal-(1->4)-[alpha-L-Fuc-(1->3)]-beta-D-GlcNAc derivative + GDP + H(+) [RHEA:56076]
  an alpha-Neu5Ac-(2->3)-beta-D-Gal-(1->4)-beta-D-GlcNAc-(1->3)-beta-D-Gal-(1->4)-[alpha-L-Fuc-(1->3)]-beta-D-GlcNAc derivative + GDP-beta-L-fucose => an alpha-Neu5Ac-(2->3)-beta-D-Gal-(1->4)-[alpha-L-Fuc-(1->3)]-beta-D-GlcNAc-(1->3)-beta-D-Gal-(1->4)-[alpha-L-Fuc-(1->3)]-beta-D-GlcNAc derivative + GDP + H(+) [RHEA:52864]
  a beta-D-galactosyl-(1->4)-N-acetyl-beta-D-glucosaminyl derivative + GDP-beta-L-fucose => a beta-D-galactosyl-(1->4)-[alpha-L-fucosyl-(1->3)]-N-acetyl-beta-D-glucosaminyl derivative + GDP + H(+) [RHEA:14257]
  a neolactoside nLc4Cer + GDP-beta-L-fucose => a neolactoside III(3)-alpha-Fuc-nLc4Cer + GDP + H(+) [RHEA:48376]
  a neolactoside nLc6Cer + GDP-beta-L-fucose => beta-D-galactosyl-(1->4)-N-acetyl-beta-D-glucosaminyl-(1->3)-beta-D-galactosyl-(1->4)-[alpha-L-fucosyl-(1->3)]-N-acetyl-beta-D-glucosaminyl-(1->3)-beta-D-galactosyl-(1->4)-beta-D-glucosyl-(1<->1')-ceramide + GDP + H(+) [RHEA:48364]
  a neolactoside nLc6Cer(d18:1(4E)) + GDP-beta-L-fucose => a neolactoside III(3)-alpha-Fuc-nLc6Cer(d18:1(4E)) + GDP + H(+) [RHEA:48336]
  a neolactoside nLc4Cer(d18:1(4E)) + GDP-beta-L-fucose => a neolactoside III(3)-alpha-Fuc-nLc4Cer(d18:1(4E)) + GDP + H(+) [RHEA:48332]
  a neolactoside VI(3)-alpha-NeuNAc-nLc6Cer + GDP-beta-L-fucose => a neolactoside VI(3)-alpha-NeuAc,III(3)-alphaFuc-nLc6Cer + GDP + H(+) [RHEA:48352]
  beta-D-galactosyl-(1->4)-N-acetyl-D-glucosamine + GDP-beta-L-fucose => beta-D-galactosyl-(1->4)-[alpha-L-fucosyl-(1->3)]-N-acetyl-D-glucosamine + GDP + H(+) [RHEA:62824]
  N-acetyl-alpha-neuraminosyl-(2->3)-beta-D-galactosyl-(1->4)-N-acetyl-beta-D-glucosamine + GDP-beta-L-fucose => N-acetyl-alpha-neuraminosyl-(2->3)-beta-D-galactosyl-(1->4)-[alpha-L-fucosyl-(1->3)]-N-acetyl-beta-D-glucosamine + GDP + H(+) [RHEA:62836]
  alpha-L-Fuc-(1->2)-beta-D-Gal-(1->4)-D-GlcNAc + GDP-beta-L-fucose = alpha-L-Fuc-(1->2)-beta-D-Gal-(1->4)-[alpha-L-Fuc-(1->3)]-D-GlcNAc + GDP + H(+) [RHEA:62900]
  an alpha-Neu5Ac-(2->3)-beta-D-Gal-(1->3)-D-GlcNAc derivative + GDP-beta-L-fucose => an alpha-Neu5Ac-(2->3)-beta-D-Gal-(1->3)-[alpha-L-Fuc-(1->4)]-beta-D-GlcNAc derivative + GDP + H(+) [RHEA:62904]
  Location: Golgi apparatus, Golgi stack membrane; Single-pass type II membrane protein
  Function: Catalyzes preferentially the transfer of L-fucose, from a guanosine diphosphate-beta-L-fucose, to the N-acetyl-beta-D-glucosamine (GlcNAc) of an N-acetyllactosamine unit (type 2 chain) of an oligosaccharide, or a glycoprotein- and a glycolipid-linked N-acetyllactosamine unit via an alpha (1,3) linkage and participates in the surface expression of VIM-2, Lewis X/SSEA-1 and sialyl Lewis X antigens. Preferentially transfers fucose to the GlcNAc of an internal N-acetyllactosamine unit of a poly-N-acetyllactosamine chain acceptor substrate. Also catalyzes to a lesser extend the transfer of L-fucose to the GlcNAc of a type 1 (beta-D-galactosyl-(1->3)-N-acetyl-beta-D-glucosaminyl) or H-type 1 (alpha-L-Fuc-(1->2)-beta-D-Gal-(1->3)-D-GlcNAc) chain oligosaccharide via an alpha (1,4) linkage. Preferentially catalyzes sialylated type 2 oligosaccharide acceptors over neutral type 2 or H type 2 (alpha-L-Fuc-(1->2)-beta-D-Gal-(1->4)-D-GlcNAc) oligosaccharide acceptors. Lactose-based structures are also acceptor substrates.
  Evidence for the pathway: by similarity
Member: 4-galactosyl-N-acetylglucosaminide 3-alpha-L-fucosyltransferase FUT6, gene FUT6, UniProt P56434, EC 2.4.1.152
  a beta-D-galactosyl-(1->4)-N-acetyl-beta-D-glucosaminyl derivative + GDP-beta-L-fucose => a beta-D-galactosyl-(1->4)-[alpha-L-fucosyl-(1->3)]-N-acetyl-beta-D-glucosaminyl derivative + GDP + H(+) [RHEA:14257]
  an N-acetyl-alpha-neuraminyl-(2->3)-beta-D-galactosyl-(1->4)-N-acetyl-beta-D-glucosaminyl derivative + GDP-beta-L-fucose => an alpha-Neu5Ac-(2->3)-beta-D-Gal-(1->4)-[alpha-L-Fuc-(1->3)]-beta-D-GlcNAc derivative + GDP + H(+) [RHEA:56076]
  an alpha-Neu5Ac-(2->3)-beta-D-Gal-(1->4)-beta-D-GlcNAc-(1->3)-beta-D-Gal-(1->4)-[alpha-L-Fuc-(1->3)]-beta-D-GlcNAc derivative + GDP-beta-L-fucose => an alpha-Neu5Ac-(2->3)-beta-D-Gal-(1->4)-[alpha-L-Fuc-(1->3)]-beta-D-GlcNAc-(1->3)-beta-D-Gal-(1->4)-[alpha-L-Fuc-(1->3)]-beta-D-GlcNAc derivative + GDP + H(+) [RHEA:52864]
  a neolactoside nLc6Cer + GDP-beta-L-fucose => beta-D-Gal-(1->4)-[alpha-L-Fuc-(1->3)]-beta-D-GlcNAc-(1->3)-beta-D-Gal-(1->4)-beta-D-GlcNAc-(1->3)-beta-D-Gal-(1->4)-beta-D-Glc-(1<->1')-Cer + GDP + H(+) [RHEA:48368]
  a neolactoside nLc6Cer + GDP-beta-L-fucose => beta-D-galactosyl-(1->4)-N-acetyl-beta-D-glucosaminyl-(1->3)-beta-D-galactosyl-(1->4)-[alpha-L-fucosyl-(1->3)]-N-acetyl-beta-D-glucosaminyl-(1->3)-beta-D-galactosyl-(1->4)-beta-D-glucosyl-(1<->1')-ceramide + GDP + H(+) [RHEA:48364]
  a neolactoside VI(3)-alpha-NeuNAc-nLc6Cer + GDP-beta-L-fucose => a neolactoside VI(3)-alpha-NeuAc,V(3)-alphaFuc-nLc6Cer + GDP + H(+) [RHEA:48356]
  beta-D-galactosyl-(1->4)-N-acetyl-D-glucosamine + GDP-beta-L-fucose => beta-D-galactosyl-(1->4)-[alpha-L-fucosyl-(1->3)]-N-acetyl-D-glucosamine + GDP + H(+) [RHEA:62824]
  N-acetyl-alpha-neuraminosyl-(2->3)-beta-D-galactosyl-(1->4)-N-acetyl-beta-D-glucosamine + GDP-beta-L-fucose => N-acetyl-alpha-neuraminosyl-(2->3)-beta-D-galactosyl-(1->4)-[alpha-L-fucosyl-(1->3)]-N-acetyl-beta-D-glucosamine + GDP + H(+) [RHEA:62836]
  lactose + GDP-beta-L-fucose => beta-D-galactosyl-(1->4)-[alpha-L-fucosyl-(1->3)]-D-glucose + GDP + H(+) [RHEA:62888]
  alpha-L-Fuc-(1->2)-beta-D-Gal-(1->4)-D-Glc + GDP-beta-L-fucose => alpha-L-Fuc-(1->2)-beta-D-Gal-(1->4)-[alpha-L-Fuc-(1->3)]-D-Glc + GDP + H(+) [RHEA:64016]
  a beta-D-galactosyl-(1->4)-N-acetyl-beta-D-6-sulfooxy-glucosaminyl derivative + GDP-beta-L-fucose = a beta-D-galactosyl-(1->4)-[alpha-L-fucosyl-(1->3)]-N-acetyl-beta-D-6-sulfooxy-glucosaminyl derivative + GDP + H(+) [RHEA:64032]
  Location: Golgi apparatus, Golgi stack membrane; Single-pass type II membrane protein. Golgi apparatus. Secreted
  Evidence for the pathway: by similarity
Member: Alpha-(1,6)-fucosyltransferase, gene FUT8, UniProt Q6EV77, EC 2.4.1.68
  N(4)-{beta-D-GlcNAc-(1->2)-alpha-D-Man-(1->3)-[beta-D-GlcNAc-(1->2)-alpha-D-Man-(1->6)]-beta-D-Man-(1->4)-beta-D-GlcNAc-(1->4)-beta-D-GlcNAc}-L-asparaginyl-[protein] + GDP-beta-L-fucose => an N(4)-{beta-D-GlcNAc-(1->2)-alpha-D-Man-(1->3)-[beta-D-GlcNAc-(1->2)-alpha-D-Man-(1->6)]-beta-D-Man-(1->4)-beta-D-GlcNAc-(1->4)-[alpha-L-Fuc-(1->6)]-beta-D-GlcNAc}-L-asparaginyl-[protein] + GDP + H(+) [RHEA:12985]
  an N(4)-{beta-D-GlcNAc-(1->2)-alpha-D-Man-(1->3)-[alpha-D-Man-(1->6)]-beta-D-Man-(1->4)-beta-D-GlcNAc-(1->4)-beta-D-GlcNAc}-L-asparaginyl-[protein] + GDP-beta-L-fucose => an N(4)-{beta-D-GlcNAc-(1->2)-alpha-D-Man-(1->3)-[alpha-D-Man-(1->6)]-beta-D-Man-(1->4)-beta-D-GlcNAc-(1->4)-[alpha-L-Fuc-(1->6)]-beta-D-GlcNAc}-L-asparaginyl-[protein] + GDP + H(+) [RHEA:84135]
  Location: Golgi apparatus, Golgi stack membrane; Single-pass type II membrane protein
  Evidence for the pathway: by similarity
Member: 4-galactosyl-N-acetylglucosaminide 3-alpha-L-fucosyltransferase 9, gene FUT9, UniProt Q659L0, EC 2.4.1.152
  a beta-D-galactosyl-(1->4)-N-acetyl-beta-D-glucosaminyl derivative + GDP-beta-L-fucose => a beta-D-galactosyl-(1->4)-[alpha-L-fucosyl-(1->3)]-N-acetyl-beta-D-glucosaminyl derivative + GDP + H(+) [RHEA:14257]
  an alpha-Neu5Ac-(2->3)-beta-D-Gal-(1->4)-beta-D-GlcNAc-(1->3)-beta-D-Gal-(1->4)-beta-D-GlcNAc derivative + GDP-beta-L-fucose => an alpha-Neu5Ac-(2->3)-beta-D-Gal-(1->4)-beta-D-GlcNAc-(1->3)-beta-D-Gal-(1->4)-[alpha-L-Fuc-(1->3)]-beta-D-GlcNAc derivative + GDP + H(+) [RHEA:68044]
  alpha-N-glycoloylneuraminosyl-(2->3)-beta-D-galactosyl-(1->4)-N-acetyl-beta-D-glucosaminyl-(1->3)-beta-D-galactosyl-(1->4)-N-acetyl-beta-D-glucosaminyl-(1->3)-beta-D-galactosyl-(1->4)-beta-D-glucosyl-(1<->1')-ceramide + GDP-beta-L-fucose => alpha-N-glycoloylneuraminosyl-(2->3)-beta-D-galactosyl-(1->4)-N-acetyl-beta-D-glucosaminyl-(1->3)-beta-D-galactosyl-(1->4)-[alpha-L-fucosyl-(1->3)]-N-acetyl-beta-D-glucosaminyl-(1->3)-beta-D-galactosyl-(1->4)-beta-D-glucosyl-(1<->1')-ceramide + GDP + H(+) [RHEA:48388]
  alpha-D-galactosyl-(1->3)-beta-D-galactosyl-(1->4)-N-acetyl-beta-D-glucosaminyl-(1->3)-beta-D-galactosyl-(1->4)-beta-D-glucosyl-(1<->1')-ceramide + GDP-beta-L-fucose => a neolactoside IV(3)-alpha-Gal,III(3)-alpha-Fuc-nLc4Cer + GDP + H(+) [RHEA:48380]
  a neolactoside nLc4Cer + GDP-beta-L-fucose => a neolactoside III(3)-alpha-Fuc-nLc4Cer + GDP + H(+) [RHEA:48376]
  an N-acetyl-alpha-neuraminyl-(2->3)-beta-D-galactosyl-(1->4)-N-acetyl-beta-D-glucosaminyl derivative + GDP-beta-L-fucose => an alpha-Neu5Ac-(2->3)-beta-D-Gal-(1->4)-[alpha-L-Fuc-(1->3)]-beta-D-GlcNAc derivative + GDP + H(+) [RHEA:56076]
  beta-D-Gal-(1->4)-beta-D-GlcNAc-(1->3)-beta-D-Gal-(1->4)-D-Glc + GDP-beta-L-fucose => beta-D-Gal-(1->4)-[alpha-L-Fuc-(1->3)]-beta-D-GlcNAc-(1->3)-beta-D-Gal-(1->4)-D-Glc + GDP + H(+) [RHEA:77187]
  an alpha-L-Fuc-(1->2)-beta-D-Gal-(1->4)-beta-D-GlcNAc derivative + GDP-beta-L-fucose => an alpha-L-Fuc-(1->2)-beta-D-Gal-(1->4)-[alpha-L-Fuc-(1->3)]-beta-D-GlcNAc derivative + GDP + H(+) [RHEA:77191]
  Regulation: Activated by Mn2+.
  Location: Golgi apparatus, trans-Golgi network membrane; Single-pass type II membrane protein. Golgi apparatus membrane
  Function: Catalyzes alpha(1->3) linkage of fucosyl moiety transferred from GDP-beta-L-fucose to N-acetyl glucosamine (GlcNAc) within type 2 lactosamine (LacNAc, beta-D-Gal-(1->4)-beta-D-GlcNAc-) glycan attached to glycolipids and N- or O-linked glycoproteins. Fucosylates distal type 2 LacNAc and its fucosylated (H-type 2 LacNAc) and sialylated (sialyl-type 2 LacNAc) derivatives to form Lewis x (Lex) (CD15) and Lewis y (Ley) antigenic epitopes involved in cell adhesion and differentiation (By similarity). Generates Lex epitopes in the brain, presumably playing a role in the maintenance of neuronal stemness and neurite outgrowth in progenitor neural cells (By similarity). Fucosylates the internal type 2 LacNAc unit of the polylactosamine chain to form VIM-2 antigen that serves as recognition epitope for SELE (By similarity). Can also modify milk oligosaccharides in particular type 2 tetrasaccharide LNnT (By similarity).
  Evidence for the pathway: by similarity
Member: GDP-fucose protein O-fucosyltransferase 1, gene POFUT1, UniProt Q6EV69, EC 2.4.1.221
  L-seryl-[protein] + GDP-beta-L-fucose => 3-O-(alpha-L-fucosyl)-L-seryl-[protein] + GDP + H(+) [RHEA:63644]
  L-threonyl-[protein] + GDP-beta-L-fucose => 3-O-(alpha-L-fucosyl)-L-threonyl-[protein] + GDP + H(+) [RHEA:70491]
  Location: Endoplasmic reticulum
  Evidence for the pathway: by similarity
Member: GDP-fucose protein O-fucosyltransferase 2, gene POFUT2, UniProt Q6EV56, EC 2.4.1.221
  L-seryl-[protein] + GDP-beta-L-fucose => 3-O-(alpha-L-fucosyl)-L-seryl-[protein] + GDP + H(+) [RHEA:63644]
  L-threonyl-[protein] + GDP-beta-L-fucose => 3-O-(alpha-L-fucosyl)-L-threonyl-[protein] + GDP + H(+) [RHEA:70491]
  Location: Endoplasmic reticulum. Golgi apparatus
  Evidence for the pathway: by similarity
Member: Protein O-linked-mannose beta-1,4-N-acetylglucosaminyltransferase 2, gene POMGNT2, UniProt Q5NDF1, EC 2.4.1.312
  3-O-(alpha-D-mannosyl)-L-threonyl-[protein] + UDP-N-acetyl-alpha-D-glucosamine = 3-O-(N-acetyl-beta-D-glucosaminyl-(1->4)-alpha-D-mannosyl)-L-threonyl-[protein] + UDP + H(+) [RHEA:37663]
  Location: Endoplasmic reticulum membrane; Single-pass type II membrane protein
  Evidence for the pathway: by similarity
Member: CMP-N-acetylneuraminate-beta-galactosamide-alpha-2,3-sialyltransferase 1, gene ST3GAL1, UniProt Q6KB59, EC 2.4.3.4, 2.4.3.2
  a beta-D-galactosyl-(1->3)-N-acetyl-alpha-D-galactosaminyl derivative + CMP-N-acetyl-beta-neuraminate => an N-acetyl-alpha-neuraminyl-(2->3)-beta-D-galactosyl-(1->3)-N-acetyl-alpha-D-galactosaminyl derivative + CMP + H(+) [RHEA:21616]
  a ganglioside GM1 + CMP-N-acetyl-beta-neuraminate => a ganglioside GD1a + CMP + H(+) [RHEA:48260]
  a ganglioside GM1 (d18:1(4E)) + CMP-N-acetyl-beta-neuraminate => a ganglioside GD1a (d18:1(4E)) + CMP + H(+) [RHEA:18021]
  ganglioside GM1 (d18:1(4E)/18:0) + CMP-N-acetyl-beta-neuraminate => ganglioside GD1a (18:1(4E)/18:0) + CMP + H(+) [RHEA:48248]
  a ganglioside GA1 + CMP-N-acetyl-beta-neuraminate => a ganglioside GM1b + CMP + H(+) [RHEA:48244]
  a ganglioside GA1 (d18:1(4E)) + CMP-N-acetyl-beta-neuraminate => a ganglioside GM1b (d18:1(4E)) + CMP + H(+) [RHEA:47560]
  a ganglioside GD1b + CMP-N-acetyl-beta-neuraminate => a ganglioside GT1b + CMP + H(+) [RHEA:48240]
  a 3-O-[beta-D-galactosyl-(1->3)-N-acetyl-alpha-D-galactosaminyl]-L-threonyl-[protein] + CMP-N-acetyl-beta-neuraminate => a 3-O-[N-acetyl-alpha-neuraminyl-(2->3)-beta-D-galactosyl-(1->3)-N-acetyl-alpha-D-galactosaminyl]-L-threonyl-[protein] + CMP + H(+) [RHEA:56208]
  a 3-O-[beta-D-galactosyl-(1->3)-N-acetyl-alpha-D-galactosaminyl]-L-seryl-[protein] + CMP-N-acetyl-beta-neuraminate => a 3-O-[N-acetyl-alpha-neuraminyl-(2->3)-beta-D-galactosyl-(1->3)-N-acetyl-alpha-D-galactosaminyl]-L-seryl-[protein] + CMP + H(+) [RHEA:56204]
  Location: Golgi apparatus, Golgi stack membrane; Single-pass type II membrane protein. Golgi apparatus, trans-Golgi network membrane; Single-pass type II membrane protein. Secreted
  Evidence for the pathway: by similarity
Member: CMP-N-acetylneuraminate-beta-galactosamide-alpha-2,3-sialyltransferase 2, gene ST3GAL2, UniProt Q6KB58, EC 2.4.3.4, 2.4.3.2
  a beta-D-galactosyl-(1->3)-N-acetyl-alpha-D-galactosaminyl derivative + CMP-N-acetyl-beta-neuraminate => an N-acetyl-alpha-neuraminyl-(2->3)-beta-D-galactosyl-(1->3)-N-acetyl-alpha-D-galactosaminyl derivative + CMP + H(+) [RHEA:21616]
  a ganglioside GM1 + CMP-N-acetyl-beta-neuraminate => a ganglioside GD1a + CMP + H(+) [RHEA:48260]
  a ganglioside GM1 (d18:1(4E)) + CMP-N-acetyl-beta-neuraminate => a ganglioside GD1a (d18:1(4E)) + CMP + H(+) [RHEA:18021]
  ganglioside GM1 (d18:1(4E)/18:0) + CMP-N-acetyl-beta-neuraminate => ganglioside GD1a (18:1(4E)/18:0) + CMP + H(+) [RHEA:48248]
  a ganglioside GA1 + CMP-N-acetyl-beta-neuraminate => a ganglioside GM1b + CMP + H(+) [RHEA:48244]
  a ganglioside GA1 (d18:1(4E)) + CMP-N-acetyl-beta-neuraminate => a ganglioside GM1b (d18:1(4E)) + CMP + H(+) [RHEA:47560]
  a ganglioside GD1b + CMP-N-acetyl-beta-neuraminate => a ganglioside GT1b + CMP + H(+) [RHEA:48240]
  a ganglioside GD1b (d18:1(4E)) + CMP-N-acetyl-beta-neuraminate => a ganglioside GT1b (d18:1(4E)) + CMP + H(+) [RHEA:47572]
  a globoside GalGb4Cer + CMP-N-acetyl-beta-neuraminate => a globoside MSGG + CMP + H(+) [RHEA:65372]
  Location: Golgi apparatus, Golgi stack membrane; Single-pass type II membrane protein. Secreted
  Function: A beta-galactoside alpha2-3 sialyltransferase primarily involved in terminal sialylation of ganglio and globo series glycolipids. Catalyzes the transfer of sialic acid (N-acetyl-neuraminic acid; Neu5Ac) from the nucleotide sugar donor CMP-Neu5Ac onto acceptor Galbeta-(1->3)-GalNAc-terminated glycoconjugates through an alpha2-3 linkage. Sialylates GM1/GM1a, GA1/asialo-GM1 and GD1b gangliosides to form GD1a, GM1b and GT1b, respectively (By similarity). Together with ST3GAL3, primarily responsible for biosynthesis of brain GD1a and GT1b that function as ligands for myelin-associated glycoprotein MAG on axons, regulating MAG expression and axonal myelin stability and regeneration. Via GT1b regulates TLR2 signaling in spinal cord microglia in response to nerve injury (By similarity). Responsible for the sialylation of the pluripotent stem cell- and cancer stem cell-associated antigen SSEA3, forming SSEA4 (By similarity). Sialylates with low efficiency asialofetuin, presumably onto O-glycosidically linked Galbeta-(1->3)-GalNAc-O-Ser (By similarity).
  Evidence for the pathway: by similarity
Member: CMP-N-acetylneuraminate-beta-1,4-galactoside alpha-2,3-sialyltransferase, gene ST3GAL3, UniProt P61132, EC 2.4.3.6
  a beta-D-galactosyl-(1->4)-N-acetyl-beta-D-glucosaminyl derivative + CMP-N-acetyl-beta-neuraminate = an N-acetyl-alpha-neuraminyl-(2->3)-beta-D-galactosyl-(1->4)-N-acetyl-beta-D-glucosaminyl derivative + CMP + H(+) [RHEA:52316]
  Location: Golgi apparatus, Golgi stack membrane; Single-pass type II membrane protein. Secreted
Member: CMP-N-acetylneuraminate-beta-galactosamide-alpha-2,3-sialyltransferase 4, gene ST3GAL4, UniProt P61130, EC 2.4.3.2, 2.4.3.4, 2.4.3.6
  a beta-D-galactosyl-(1->3)-N-acetyl-beta-D-galactosaminyl derivative + CMP-N-acetyl-beta-neuraminate => an N-acetyl-alpha-neuraminyl-(2->3)-beta-D-galactosyl-(1->3)-N-acetyl-beta-D-galactosaminyl derivative + CMP + H(+) [RHEA:52380]
  a beta-D-galactosyl-(1->3)-N-acetyl-alpha-D-galactosaminyl derivative + CMP-N-acetyl-beta-neuraminate => an N-acetyl-alpha-neuraminyl-(2->3)-beta-D-galactosyl-(1->3)-N-acetyl-alpha-D-galactosaminyl derivative + CMP + H(+) [RHEA:21616]
  a beta-D-galactosyl-(1->4)-N-acetyl-beta-D-glucosaminyl derivative + CMP-N-acetyl-beta-neuraminate => an N-acetyl-alpha-neuraminyl-(2->3)-beta-D-galactosyl-(1->4)-N-acetyl-beta-D-glucosaminyl derivative + CMP + H(+) [RHEA:52316]
  a ganglioside GM1 (d18:1(4E)) + CMP-N-acetyl-beta-neuraminate => a ganglioside GD1a (d18:1(4E)) + CMP + H(+) [RHEA:18021]
  a ganglioside GA1 (d18:1(4E)) + CMP-N-acetyl-beta-neuraminate => a ganglioside GM1b (d18:1(4E)) + CMP + H(+) [RHEA:47560]
  a ganglioside GT1c (d18:1(4E)) + CMP-N-acetyl-beta-neuraminate => a ganglioside GQ1c (d18:1(4E)) + CMP + H(+) [RHEA:47588]
  a neolactoside nLc4Cer + CMP-N-acetyl-beta-neuraminate => a neolactoside IV(3)-alpha-NeuAc-nLc4Cer + CMP + H(+) [RHEA:65432]
  a neolactoside nLc4Cer(d18:1(4E)) + CMP-N-acetyl-beta-neuraminate => a neolactoside IV(3)-alpha-NeuAc-nLc4Cer(d18:1(4E)) + CMP + H(+) [RHEA:18913]
  Location: Golgi apparatus, Golgi stack membrane; Single-pass type II membrane protein. Secreted
  Evidence for the pathway: by similarity
Member: Alpha-N-acetylneuraminide alpha-2,8-sialyltransferase, gene ST8SIA1, UniProt P61642, EC 2.4.3.8
  an N-acetyl-alpha-neuraminyl-(2->3)-beta-D-galactosyl derivative + CMP-N-acetyl-beta-neuraminate = an N-acetyl-alpha-neuraminyl-(2->8)-N-acetyl-alpha-neuraminyl-(2->3)-beta-D-galactosyl derivative + CMP + H(+) [RHEA:19313]
  a ganglioside GM3 (d18:1(4E)) + CMP-N-acetyl-beta-neuraminate => a ganglioside GD3 (d18:1(4E)) + CMP + H(+) [RHEA:41760]
  a ganglioside GD3 (d18:1(4E)) + CMP-N-acetyl-beta-neuraminate => a ganglioside GT3 (d18:1(4E)) + CMP + H(+) [RHEA:41764]
  a ganglioside GD1a (d18:1(4E)) + CMP-N-acetyl-beta-neuraminate => a ganglioside GT1a (d18:1(4E)) + CMP + H(+) [RHEA:41768]
  a ganglioside GT1b (d18:1(4E)) + CMP-N-acetyl-beta-neuraminate => a ganglioside GQ1b (d18:1(4E)) + CMP + H(+) [RHEA:41772]
  a ganglioside GM1b (d18:1(4E)) + CMP-N-acetyl-beta-neuraminate => a ganglioside GD1c (d18:1(4E)) + CMP + H(+) [RHEA:47576]
  a ganglioside GD3 + CMP-N-acetyl-beta-neuraminate => a ganglioside GT3 + CMP + H(+) [RHEA:77295]
  [alpha-N-acetylneuraminyl-(2->8)](n)-alpha-N-acetylneuraminyl-(2->8)-alpha-N-acetylneuraminyl-(2->3)-beta-D-galactosyl-(1->4)-beta-D-glucosyl-(1<->1)-ceramide + CMP-N-acetyl-beta-neuraminate => [alpha-N-acetylneuraminyl-(2->8)](n+1)-alpha-N-acetylneuraminyl-(2->8)-alpha-N-acetylneuraminyl-(2->3)-beta-D-galactosyl-(1->4)-beta-D-glucosyl-(1<->1)-ceramide + CMP + H(+) [RHEA:77371]
  Location: Golgi apparatus membrane; Single-pass type II membrane protein
Member: Alpha-2,8-sialyltransferase 8B, gene ST8SIA2, UniProt P61643, EC 2.4.3.-
  [N-acetyl-alpha-D-neuraminosyl-(2->8)](n) + CMP-N-acetyl-beta-neuraminate => [N-acetyl-alpha-D-neuraminosyl-(2->8)](n+1) + CMP + H(+) [RHEA:77367]
  Location: Golgi apparatus membrane; Single-pass type II membrane protein. Secreted. Cell membrane
  Evidence for the pathway: by similarity
Member: Alpha-N-acetylneuraminate alpha-2,8-sialyltransferase ST8SIA3, gene ST8SIA3, UniProt P61644, EC 2.4.3.-, 2.4.3.8
  [N-acetyl-alpha-D-neuraminosyl-(2->8)](n) + CMP-N-acetyl-beta-neuraminate => [N-acetyl-alpha-D-neuraminosyl-(2->8)](n+1) + CMP + H(+) [RHEA:77367]
  alpha-Neu5Ac-(2->3)-beta-D-Gal-(1->4)-6S-D-GlcNAc + CMP-N-acetyl-beta-neuraminate => alpha-Neu5Ac-(2->8)-alpha-Neu5Ac-(2->3)-beta-D-Gal-(1->4)-6S-D-GlcNAc + CMP + H(+) [RHEA:77391]
  a ganglioside GM3 (d18:1(4E)) + CMP-N-acetyl-beta-neuraminate => a ganglioside GD3 (d18:1(4E)) + CMP + H(+) [RHEA:41760]
  a ganglioside GM3 + CMP-N-acetyl-beta-neuraminate => a ganglioside GD3 + CMP + H(+) [RHEA:48288]
  an N-acetyl-alpha-neuraminyl-(2->3)-beta-D-galactosyl derivative + CMP-N-acetyl-beta-neuraminate => an N-acetyl-alpha-neuraminyl-(2->8)-N-acetyl-alpha-neuraminyl-(2->3)-beta-D-galactosyl derivative + CMP + H(+) [RHEA:19313]
  an N-acetyl-alpha-neuraminyl-(2->3)-beta-D-galactosyl-(1->4)-N-acetyl-beta-D-glucosaminyl derivative + CMP-N-acetyl-beta-neuraminate => an alpha-Neu5Ac-(2->8)-alpha-Neu5Ac-(2->3)-beta-D-Gal-(1->4)-beta-D-GlcNAc derivative + CMP + H(+) [RHEA:77387]
  Location: Golgi apparatus membrane; Single-pass type II membrane protein
  Evidence for the pathway: by similarity
Member: Alpha-2,8-sialyltransferase 8E, gene ST8SIA5, UniProt P61646, EC 2.4.99.-
  a ganglioside GQ1c (d18:1(4E)) + CMP-N-acetyl-beta-neuraminate => a ganglioside GP1c (d18:1(4E)) + CMP + H(+) [RHEA:47592]
  Location: Golgi apparatus membrane; Single-pass type II membrane protein
  Function: Involved in the synthesis of gangliosides GD1c, GT1a, GQ1b, GP1c and GT3 from GD1a, GT1b, GM1b and GD3 respectively.
  Evidence for the pathway: by similarity
Member: Alpha-2,8-sialyltransferase 8F, gene ST8SIA6, UniProt P61648, EC 2.4.99.-
  a ganglioside GM3 + CMP-N-acetyl-beta-neuraminate = a ganglioside GD3 + CMP + H(+) [RHEA:48288]
  a ganglioside GM3 (d18:1(4E)) + CMP-N-acetyl-beta-neuraminate = a ganglioside GD3 (d18:1(4E)) + CMP + H(+) [RHEA:41760]
  a ganglioside GD1a (d18:1(4E)) + CMP-N-acetyl-beta-neuraminate = a ganglioside GT1a (d18:1(4E)) + CMP + H(+) [RHEA:41768]
  a ganglioside GD1a + CMP-N-acetyl-beta-neuraminate = a ganglioside GT1a + CMP + H(+) [RHEA:48912]
  a ganglioside GM1b (d18:1(4E)) + CMP-N-acetyl-beta-neuraminate = a ganglioside GD1c (d18:1(4E)) + CMP + H(+) [RHEA:47576]
  a ganglioside GM1b + CMP-N-acetyl-beta-neuraminate = a ganglioside GD1c + CMP + H(+) [RHEA:48916]
  a ganglioside GM4 (d18:1(4E)) + CMP-N-acetyl-beta-neuraminate = an N-acetyl-alpha-neuraminosyl-(2->8)-N-acetyl-alpha-neuraminosyl-(2->3)-beta-D-galactosyl-(1<->1')-N-acylsphing-4-enine + CMP + H(+) [RHEA:48924]
  N-acetyl-alpha-neuraminosyl-(2->3)-beta-D-galactosyl-(1<->1')-ceramide + CMP-N-acetyl-beta-neuraminate = N-acetyl-alpha-neuraminosyl-(2->8)-N-acetyl-alpha-neuraminosyl-(2->3)-beta-D-galactosyl-(1<->1')-ceramide + CMP + H(+) [RHEA:48928]
  a ganglioside GT1b (d18:1(4E)) + CMP-N-acetyl-beta-neuraminate = a ganglioside GQ1b (d18:1(4E)) + CMP + H(+) [RHEA:41772]
  a ganglioside GT1b + CMP-N-acetyl-beta-neuraminate = a ganglioside GQ1b + CMP + H(+) [RHEA:48932]
  Location: Golgi apparatus membrane; Single-pass type II membrane protein
  Function: Alpha-2,8-sialyltransferase that prefers O-glycans to N-glycans or glycolipids as acceptor substrates. The minimal acceptor substrate is the NeuAc-alpha-2,3(6)-Gal sequence at the non-reducing end of their carbohydrate groups.
